# mmu-miR-10a-3p

Organism: Mus musculus
Source: miRTarBase
Content: experimentally tested microRNA to target interactions; genes are those of the organism named

Repressed targets with strong evidence (2):
- Creb1 (cAMP responsive element binding protein 1): Luciferase reporter assay, qRT-PCR, Western blot; PMID 27292126
- Lep (leptin): ELISA, Luciferase reporter assay, qRT-PCR; PMID 33832988
